selenate reduction

Organisms with evidence: Arabidopsis thaliana
Source: MetaCyc

Steps:
1. selenate + ATP + H+ => adenosine 5'-phosphoselenate + diphosphate (EC 2.7.7.4; RXN-12720)
   enzyme: selenate adenylyltransferase [Arabidopsis thaliana], encoded by APS1 (At3g22890); located in chloroplast
2. adenosine 5'-phosphoselenate + 2 glutathione => selenite + AMP + glutathione disulfide + 2 H+ (EC 1.8.4.9; RXN-12721)
   no enzyme is linked to this step in the database
3. selenite + 4 glutathione + 2 H+ => selenodiglutathione + glutathione disulfide + 3 H2O (RXN-12864; spontaneous)
4. selenodiglutathione + NADPH + H+ => glutathioselenol + glutathione + NADP+ (EC 1.8.1.-; RXN-12865)
   no enzyme is linked to this step in the database
5. glutathioselenol + NADPH + H+ => hydrogen selenide + glutathione + NADP+ (EC 1.8.1.-; RXN-12867)
   no enzyme is linked to this step in the database

Genes (1): APS1

Identifier: PWY-6932
Synonyms: selenium metabolism; selenium assimilation
Pathway class: Selenium Metabolism
Part of: superpathway of seleno-compound metabolism
Linked pathways: hydrogen sulfide -> L-cysteine biosynthesis I
Expected taxonomic range: Fungi; Bacteria; Viridiplantae
